STRAP (serine/threonine kinase receptor associated protein)
Homo sapiens, CollecTRI2

Regulator class: candidate transcription cofactor
Content: signed links from curated resources and from text mining of abstracts (ExTRI2); counts in brackets are statements of an increase or a decrease

Activated targets (17):
- CCND1 (cyclin D1): ExTRI2; PMID 21397588
- CFL1 (cofilin 1): ExTRI2; PMID 29188873
- DNAH8 (dynein axonemal heavy chain 8): ExTRI2; PMID 19751705
- HSPA4 (heat shock protein family A (Hsp70) member 4): ExTRI2; PMID 19751705
- IFNA1 (interferon alpha 1): ExTRI2; PMID 28651742
- IFNB1 (interferon beta 1): ExTRI2; PMID 28651742
- IL1B (interleukin 1 beta): ExTRI2; PMID 27934954
- IL6 (interleukin 6): ExTRI2 (2 up, 0 down); PMID 27934954
- JMY (junction mediating and regulatory protein, p53 cofactor): ExTRI2; PMID 30593260, 30420355, 29857553
- LEF1 (lymphoid enhancer binding factor 1): ExTRI2; PMID 19781628
- MAPK1 (mitogen-activated protein kinase 1): ExTRI2; PMID 16778189
- PDK1 (pyruvate dehydrogenase kinase 1): ExTRI2 (2 up, 0 down); PMID 16251192
- PGC (progastricsin): ExTRI2; PMID 26373288
- PTK2 (protein tyrosine kinase 2): ExTRI2; PMID 35272839
- TGFB1 (transforming growth factor beta 1): ExTRI2; PMID 26373288
- TLR3 (toll like receptor 3): ExTRI2; PMID 28651742
- TMSB4X (thymosin beta 4 X-linked): ExTRI2; PMID 29188873

Repressed targets (18):
- APOC3 (apolipoprotein C3): ExTRI2; PMID 17108118
- CD40 (CD40 molecule): ExTRI2; PMID 8977315
- CDH1 (cadherin 1): ExTRI2 (2 up, 6 down); PMID 25483064, 26373288, 19781628, 23687415
- CDH2 (cadherin 2): ExTRI2 (0 up, 2 down); PMID 23687415, 26373288
- CDKN1A (cyclin dependent kinase inhibitor 1A): ExTRI2 (0 up, 7 down); PMID 25483064, 16778189
- CYP26A1 (cytochrome P450 family 26 subfamily A member 1): ExTRI2; PMID 29781215
- FOS (Fos proto-oncogene, AP-1 transcription factor subunit): ExTRI2 (1 up, 1 down); PMID 17108118, 21397588
- JUN (Jun proto-oncogene, AP-1 transcription factor subunit): ExTRI2 (2 up, 1 down); PMID 21397588
- MAP3K5 (mitogen-activated protein kinase kinase kinase 5): ExTRI2 (0 up, 3 down); PMID 19880523
- MFN1 (mitofusin 1): ExTRI2; PMID 27337995
- MFN2 (mitofusin 2): ExTRI2; PMID 27337995
- PNKP (polynucleotide kinase 3'-phosphatase): ExTRI2; PMID 23042680
- PPARGC1A (PPARG coactivator 1 alpha): ExTRI2; PMID 27337995
- PTEN (phosphatase and tensin homolog): ExTRI2 (2 up, 1 down); PMID 29283497
- SIRT2 (sirtuin 2): ExTRI2; PMID 29267359
- SNAI1 (snail family transcriptional repressor 1): ExTRI2 (0 up, 2 down); PMID 26373288, 23687415
- TP53 (tumor protein p53): ExTRI2 (1 up, 1 down); PMID 11511361, 32527012, 17916563
- WT1 (WT1 transcription factor): ExTRI2 (0 up, 2 down); PMID 19781628

Targets with no sign in the literature, given a positive sign by the database's default rules (10):
- ELAVL1 (ELAV like RNA binding protein 1): ExTRI2; PMID 30138317
- GATA1 (GATA binding protein 1): ExTRI2; PMID 30138317
- HSP90AA1 (heat shock protein 90 alpha family class A member 1): ExTRI2; PMID 28289734
- MARK3 (microtubule affinity regulating kinase 3): ExTRI2; PMID 33230114
- MMP28 (matrix metallopeptidase 28): ExTRI2; PMID 20144149
- NME1 (NME/NM23 nucleoside diphosphate kinase 1): ExTRI2; PMID 17314099
- NXF3 (nuclear RNA export factor 3): ExTRI2; PMID 23438076
- SMAD2 (SMAD family member 2): ExTRI2; PMID 26373288
- SRF (serum response factor): ExTRI2; PMID 25183317
- VIM (vimentin): ExTRI2; PMID 30138317
